# Mitogen-activated protein kinase 3 (MAPK3, UniProt P27361)

Organism: Homo sapiens
EC: 2.7.11.24

## Reactions catalysed
Renin Receptor => Transforming growth factor beta

## Reactions it takes part in
Inactive Dual specificity mitogen-activated protein kinase kinase 2 => Mitogen-activated protein kinase 3
MAP2K1 => Mitogen-activated protein kinase 3
Mitogen-activated protein kinase 3 => ELK1
Dual specificity mitogen-activated protein kinase kinase 1 + Mitogen-activated protein kinase 3 => Mitogen-activated protein kinase 3
Mitogen-activated protein kinase 3 + Transcription factor AP-1 + Phosphate + Casein kinase II subunit alpha => Transcription factor AP-1
Mitogen-activated protein kinase 3 + Casein kinase II subunit alpha + Transcription factor AP-1 (JUN) with phosphate => Transcription factor AP-1
Mitogen-activated protein kinase 3 + ETS domain-containing protein Elk-1 => ETS domain-containing protein Elk-1

## Regulation
RAF proto-oncogene serine/threonine-protein kinase activates (+) Mitogen-activated protein kinase 3
Active Dual specificity mitogen-activated protein kinase kinase 1 activates (+) Mitogen-activated protein kinase 3
Mitogen-activated protein kinase 3 activates (+) ETS domain-containing protein Elk-1
Mitogen-activated protein kinase 3 activates (+) ETS domain-containing protein Elk_1
Inactive Dual specificity mitogen-activated protein kinase kinase 1 activates (+) Mitogen-activated protein kinase 3
Dual specificity mitogen-activated protein kinase kinase 1 activates (+) Mitogen-activated protein kinase 3

## Function
Involved in both the initiation and regulation of meiosis, mitosis, and postmitotic functions in differentiated cells by phosphorylating a number of transcription factors such as ELK-1. Phosphorylates EIF4EBP1; required for initiation of translation. Phosphorylates microtubule-associated protein 2 (MAP2). Phosphorylates SPZ1. Phosphorylates heat shock factor protein 4 (HSF4)